perfluorooctane sulfonic acid (part 5 of 5)
Gadus morhua, Comparative Toxicogenomics Database, MeSH C076994

- [perfluorooctane sulfonic acid co-treated with perfluorooctanoic acid co-treated with perfluoro-n-nonanoic acid] results in increased expression of SEPTIN12 mRNA (PMID 33138996)
- [perfluorooctane sulfonic acid co-treated with perfluorooctanoic acid co-treated with perfluoro-n-nonanoic acid] results in increased expression of SERPINH1A mRNA (PMID 33138996)
- [perfluorooctane sulfonic acid co-treated with perfluorooctanoic acid co-treated with perfluoro-n-nonanoic acid] results in increased expression of SETBP1 mRNA (PMID 33138996)
- [Hydrocarbons, Chlorinated co-treated with pentabromodiphenyl ether co-treated with perfluorooctane sulfonic acid] results in decreased expression of SF3B1 mRNA (PMID 37528559)
- [Hydrocarbons, Chlorinated co-treated with pentabromodiphenyl ether co-treated with perfluorooctane sulfonic acid] results in decreased expression of SFSWAP mRNA (PMID 37528559)
- [perfluorooctane sulfonic acid co-treated with perfluorooctanoic acid co-treated with perfluoro-n-nonanoic acid] results in increased expression of SFXN1 mRNA (PMID 33138996)
- [Petroleum analog co-treated with aroclor 1242 co-treated with Chlorodiphenyl (54% Chlorine) co-treated with aroclor 1260 co-treated with Polychlorinated Biphenyls co-treated with pentabromodiphenyl ether co-treated with perfluorooctane sulfonic acid] results in decreased expression of SGMS1 mRNA (PMID 23266412)
- [Hydrocarbons, Chlorinated co-treated with pentabromodiphenyl ether co-treated with perfluorooctane sulfonic acid] results in decreased expression of SGSM3 mRNA (PMID 37528559)
- [perfluorooctane sulfonic acid co-treated with perfluorooctanoic acid co-treated with perfluoro-n-nonanoic acid] results in increased expression of SH3BP4 mRNA (PMID 33138996)
- [perfluorooctane sulfonic acid co-treated with perfluorooctanoic acid co-treated with perfluoro-n-nonanoic acid] results in increased expression of SIK2B mRNA (PMID 33138996)
- [Hydrocarbons, Chlorinated co-treated with pentabromodiphenyl ether co-treated with perfluorooctane sulfonic acid] results in decreased expression of SIRT5 mRNA (PMID 37528559)
- [perfluorooctane sulfonic acid co-treated with perfluorooctanoic acid co-treated with perfluoro-n-nonanoic acid] results in increased expression of SKIA mRNA (PMID 33138996)
- [Hydrocarbons, Chlorinated co-treated with pentabromodiphenyl ether co-treated with perfluorooctane sulfonic acid] results in decreased expression of SKIC3 mRNA (PMID 37528559)
- [Hydrocarbons, Chlorinated co-treated with pentabromodiphenyl ether co-treated with perfluorooctane sulfonic acid] results in increased expression of SLC15A4 mRNA (PMID 37528559)
- [perfluorooctane sulfonic acid co-treated with perfluorooctanoic acid co-treated with perfluoro-n-nonanoic acid] results in increased expression of SLC16A3 mRNA (PMID 33138996)
- [perfluorooctane sulfonic acid co-treated with perfluorooctanoic acid co-treated with perfluoro-n-nonanoic acid] results in increased expression of SLC16A6B mRNA (PMID 33138996)
- [perfluorooctane sulfonic acid co-treated with perfluorooctanoic acid co-treated with perfluoro-n-nonanoic acid] results in increased expression of SLC16A7 mRNA (PMID 33138996)
- [perfluorooctane sulfonic acid co-treated with perfluorooctanoic acid co-treated with perfluoro-n-nonanoic acid] results in increased expression of SLC16A9A mRNA (PMID 33138996)
- [Hydrocarbons, Chlorinated co-treated with pentabromodiphenyl ether co-treated with perfluorooctane sulfonic acid] results in decreased expression of SLC1A1 mRNA (PMID 37528559)
- [perfluorooctane sulfonic acid co-treated with perfluorooctanoic acid co-treated with perfluoro-n-nonanoic acid] results in increased expression of SLC26A9 mRNA (PMID 33138996)
- [perfluorooctane sulfonic acid co-treated with perfluorooctanoic acid co-treated with perfluoro-n-nonanoic acid] results in increased expression of SLC2A6 mRNA (PMID 33138996)
- [Hydrocarbons, Chlorinated co-treated with pentabromodiphenyl ether co-treated with perfluorooctane sulfonic acid] results in increased expression of SLC37A2 mRNA (PMID 37528559)
- [Hydrocarbons, Chlorinated co-treated with pentabromodiphenyl ether co-treated with perfluorooctane sulfonic acid] results in decreased expression of SLC38A10 mRNA (PMID 37528559)
- [perfluorooctane sulfonic acid co-treated with perfluorooctanoic acid co-treated with perfluoro-n-nonanoic acid] results in increased expression of SLC39A1 mRNA (PMID 33138996)
- [perfluorooctane sulfonic acid co-treated with perfluorooctanoic acid co-treated with perfluoro-n-nonanoic acid] results in increased expression of SLC43A2B mRNA (PMID 33138996)
- [perfluorooctane sulfonic acid co-treated with perfluorooctanoic acid co-treated with perfluoro-n-nonanoic acid] results in increased expression of SLC47A3 mRNA (PMID 33138996)
- [perfluorooctane sulfonic acid co-treated with perfluorooctanoic acid co-treated with perfluoro-n-nonanoic acid] results in decreased expression of SLC5A6A mRNA (PMID 33138996)
- [perfluorooctane sulfonic acid co-treated with perfluorooctanoic acid co-treated with perfluoro-n-nonanoic acid] results in increased expression of SLC7A7 mRNA (PMID 33138996)
- [perfluorooctane sulfonic acid co-treated with perfluorooctanoic acid co-treated with perfluoro-n-nonanoic acid] results in increased expression of SMAD6 mRNA (PMID 33138996)
- [Hydrocarbons, Chlorinated co-treated with pentabromodiphenyl ether co-treated with perfluorooctane sulfonic acid] results in decreased expression of SMARCA4A mRNA (PMID 37528559)
- [perfluorooctane sulfonic acid co-treated with perfluorooctanoic acid co-treated with perfluoro-n-nonanoic acid] results in increased expression of SMC1B mRNA (PMID 33138996)
- [Hydrocarbons, Chlorinated co-treated with pentabromodiphenyl ether co-treated with perfluorooctane sulfonic acid] results in increased expression of SMIM7 mRNA (PMID 37528559)
- [perfluorooctane sulfonic acid co-treated with perfluorooctanoic acid co-treated with perfluoro-n-nonanoic acid] results in increased expression of SMOC2 mRNA (PMID 33138996)
- [perfluorooctane sulfonic acid co-treated with perfluorooctanoic acid co-treated with perfluoro-n-nonanoic acid] results in increased expression of SMTNL mRNA (PMID 33138996)
- [perfluorooctane sulfonic acid co-treated with perfluorooctanoic acid co-treated with perfluoro-n-nonanoic acid] results in increased expression of SMYD1B mRNA (PMID 33138996)
- [perfluorooctane sulfonic acid co-treated with perfluorooctanoic acid co-treated with perfluoro-n-nonanoic acid] results in increased expression of SNAI1A mRNA (PMID 33138996)
- [perfluorooctane sulfonic acid co-treated with perfluorooctanoic acid co-treated with perfluoro-n-nonanoic acid] results in increased expression of SNX10B mRNA (PMID 33138996)
- [perfluorooctane sulfonic acid co-treated with perfluorooctanoic acid co-treated with perfluoro-n-nonanoic acid] results in increased expression of SOCS3B mRNA (PMID 33138996)
- [perfluorooctane sulfonic acid co-treated with perfluorooctanoic acid co-treated with perfluoro-n-nonanoic acid] results in increased expression of SOX7 mRNA (PMID 33138996)
- [perfluorooctane sulfonic acid co-treated with perfluorooctanoic acid co-treated with perfluoro-n-nonanoic acid] results in increased expression of SP5A mRNA (PMID 33138996)
- [perfluorooctane sulfonic acid co-treated with perfluorooctanoic acid co-treated with perfluoro-n-nonanoic acid] results in increased expression of SPAG1 mRNA (PMID 33138996)
- [perfluorooctane sulfonic acid co-treated with perfluorooctanoic acid co-treated with perfluoro-n-nonanoic acid] results in increased expression of SPARC mRNA (PMID 33138996)
- [Hydrocarbons, Chlorinated co-treated with pentabromodiphenyl ether co-treated with perfluorooctane sulfonic acid] results in decreased expression of SPG11 mRNA (PMID 37528559)
- [Hydrocarbons, Chlorinated co-treated with pentabromodiphenyl ether co-treated with perfluorooctane sulfonic acid] results in increased expression of SPOPLA mRNA (PMID 37528559)
- [Hydrocarbons, Chlorinated co-treated with pentabromodiphenyl ether co-treated with perfluorooctane sulfonic acid] results in increased expression of SPRYD7B mRNA (PMID 37528559)
- [perfluorooctane sulfonic acid co-treated with perfluorooctanoic acid co-treated with perfluoro-n-nonanoic acid] results in decreased expression of SRL mRNA (PMID 33138996)
- [perfluorooctane sulfonic acid co-treated with perfluorooctanoic acid co-treated with perfluoro-n-nonanoic acid] results in increased expression of SRPX mRNA (PMID 33138996)
- [Hydrocarbons, Chlorinated co-treated with pentabromodiphenyl ether co-treated with perfluorooctane sulfonic acid] results in decreased expression of SRRT mRNA (PMID 37528559)
- [Hydrocarbons, Chlorinated co-treated with pentabromodiphenyl ether co-treated with perfluorooctane sulfonic acid] results in decreased expression of SRSF11 mRNA (PMID 37528559)
- [perfluorooctane sulfonic acid co-treated with perfluorooctanoic acid co-treated with perfluoro-n-nonanoic acid] results in increased expression of STAR mRNA (PMID 33138996)
- [perfluorooctane sulfonic acid co-treated with perfluorooctanoic acid co-treated with perfluoro-n-nonanoic acid] results in increased expression of STAT3 mRNA (PMID 33138996)
- [Hydrocarbons, Chlorinated co-treated with pentabromodiphenyl ether co-treated with perfluorooctane sulfonic acid] results in increased expression of STAT6 mRNA (PMID 37528559)
- [Hydrocarbons, Chlorinated co-treated with pentabromodiphenyl ether co-treated with perfluorooctane sulfonic acid] results in increased expression of STX16 mRNA (PMID 37528559)
- [Hydrocarbons, Chlorinated co-treated with pentabromodiphenyl ether co-treated with perfluorooctane sulfonic acid] results in increased expression of STX19 mRNA (PMID 37528559)
- [perfluorooctane sulfonic acid co-treated with perfluorooctanoic acid co-treated with perfluoro-n-nonanoic acid] results in increased expression of STX19 mRNA (PMID 33138996)
- [perfluorooctane sulfonic acid co-treated with perfluorooctanoic acid co-treated with perfluoro-n-nonanoic acid] results in increased expression of STXBP1A mRNA (PMID 33138996)
- [perfluorooctane sulfonic acid co-treated with perfluorooctanoic acid co-treated with perfluoro-n-nonanoic acid] results in increased expression of SUSD2 mRNA (PMID 33138996)
- [Hydrocarbons, Chlorinated co-treated with pentabromodiphenyl ether co-treated with perfluorooctane sulfonic acid] results in increased expression of SYPL2B mRNA (PMID 37528559)
- [Hydrocarbons, Chlorinated co-treated with pentabromodiphenyl ether co-treated with perfluorooctane sulfonic acid] results in decreased expression of TAF6L mRNA (PMID 37528559)
- [perfluorooctane sulfonic acid co-treated with perfluorooctanoic acid co-treated with perfluoro-n-nonanoic acid] results in increased expression of TAP1 mRNA (PMID 33138996)
- [perfluorooctane sulfonic acid co-treated with perfluorooctanoic acid co-treated with perfluoro-n-nonanoic acid] results in decreased expression of TBC1D25 mRNA (PMID 33138996)
- [Hydrocarbons, Chlorinated co-treated with pentabromodiphenyl ether co-treated with perfluorooctane sulfonic acid] results in decreased expression of TBCK mRNA (PMID 37528559)
- [perfluorooctane sulfonic acid co-treated with perfluorooctanoic acid co-treated with perfluoro-n-nonanoic acid] results in increased expression of TDH2 mRNA (PMID 33138996)
- [Hydrocarbons, Chlorinated co-treated with pentabromodiphenyl ether co-treated with perfluorooctane sulfonic acid] results in increased expression of TENM3 mRNA (PMID 37528559)
- [perfluorooctane sulfonic acid co-treated with perfluorooctanoic acid co-treated with perfluoro-n-nonanoic acid] results in increased expression of TENT5A mRNA (PMID 33138996)
- [perfluorooctane sulfonic acid co-treated with perfluorooctanoic acid co-treated with perfluoro-n-nonanoic acid] results in decreased expression of TERT mRNA (PMID 33138996)
- [perfluorooctane sulfonic acid co-treated with perfluorooctanoic acid co-treated with perfluoro-n-nonanoic acid] results in increased expression of TEX11 mRNA (PMID 33138996)
- [perfluorooctane sulfonic acid co-treated with perfluorooctanoic acid co-treated with perfluoro-n-nonanoic acid] results in increased expression of TEX2 mRNA (PMID 33138996)
- [perfluorooctane sulfonic acid co-treated with perfluorooctanoic acid co-treated with perfluoro-n-nonanoic acid] results in increased expression of TFPI2 mRNA (PMID 33138996)
- [perfluorooctane sulfonic acid co-treated with perfluorooctanoic acid co-treated with perfluoro-n-nonanoic acid] results in increased expression of TGFB1A mRNA (PMID 33138996)
- [perfluorooctane sulfonic acid co-treated with perfluorooctanoic acid co-treated with perfluoro-n-nonanoic acid] results in increased expression of TGFB2 mRNA (PMID 33138996)
- [perfluorooctane sulfonic acid co-treated with perfluorooctanoic acid co-treated with perfluoro-n-nonanoic acid] results in increased expression of TGFB3 mRNA (PMID 33138996)
- [perfluorooctane sulfonic acid co-treated with perfluorooctanoic acid co-treated with perfluoro-n-nonanoic acid] results in increased expression of TGFBR3 mRNA (PMID 33138996)
- [perfluorooctane sulfonic acid co-treated with perfluorooctanoic acid co-treated with perfluoro-n-nonanoic acid] results in increased expression of TGM1L1 mRNA (PMID 33138996)
- [perfluorooctane sulfonic acid co-treated with perfluorooctanoic acid co-treated with perfluoro-n-nonanoic acid] results in increased expression of TGM2B mRNA (PMID 33138996)
- [perfluorooctane sulfonic acid co-treated with perfluorooctanoic acid co-treated with perfluoro-n-nonanoic acid] results in increased expression of THBS3A mRNA (PMID 33138996)
- [perfluorooctane sulfonic acid co-treated with perfluorooctanoic acid co-treated with perfluoro-n-nonanoic acid] results in decreased expression of TIAM2A mRNA (PMID 33138996)
- [Hydrocarbons, Chlorinated co-treated with pentabromodiphenyl ether co-treated with perfluorooctane sulfonic acid] results in increased expression of TIMM17A mRNA (PMID 37528559)
- [Hydrocarbons, Chlorinated co-treated with pentabromodiphenyl ether co-treated with perfluorooctane sulfonic acid] results in increased expression of TIMM23A mRNA (PMID 37528559)
- [perfluorooctane sulfonic acid co-treated with perfluorooctanoic acid co-treated with perfluoro-n-nonanoic acid] results in increased expression of TIMP3 mRNA (PMID 33138996)
- [Hydrocarbons, Chlorinated co-treated with pentabromodiphenyl ether co-treated with perfluorooctane sulfonic acid] results in decreased expression of TK2 mRNA (PMID 37528559)
- [perfluorooctane sulfonic acid co-treated with perfluorooctanoic acid co-treated with perfluoro-n-nonanoic acid] results in decreased expression of TMC8 mRNA (PMID 33138996)
- [Hydrocarbons, Chlorinated co-treated with pentabromodiphenyl ether co-treated with perfluorooctane sulfonic acid] results in increased expression of TMED7 mRNA (PMID 37528559)
- [perfluorooctane sulfonic acid co-treated with perfluorooctanoic acid co-treated with perfluoro-n-nonanoic acid] results in increased expression of TMEM100 mRNA (PMID 33138996)
- [Hydrocarbons, Chlorinated co-treated with pentabromodiphenyl ether co-treated with perfluorooctane sulfonic acid] results in increased expression of TMEM110L mRNA (PMID 37528559)
- [Hydrocarbons, Chlorinated co-treated with pentabromodiphenyl ether co-treated with perfluorooctane sulfonic acid] results in increased expression of TMEM14A mRNA (PMID 37528559)
- [perfluorooctane sulfonic acid co-treated with perfluorooctanoic acid co-treated with perfluoro-n-nonanoic acid] results in increased expression of TMEM150C mRNA (PMID 33138996)
- [perfluorooctane sulfonic acid co-treated with perfluorooctanoic acid co-treated with perfluoro-n-nonanoic acid] results in increased expression of TMEM158 mRNA (PMID 33138996)
- [perfluorooctane sulfonic acid co-treated with perfluorooctanoic acid co-treated with perfluoro-n-nonanoic acid] results in increased expression of TMEM168B mRNA (PMID 33138996)
- [perfluorooctane sulfonic acid co-treated with perfluorooctanoic acid co-treated with perfluoro-n-nonanoic acid] results in increased expression of TMEM45A mRNA (PMID 33138996)
- [perfluorooctane sulfonic acid co-treated with perfluorooctanoic acid co-treated with perfluoro-n-nonanoic acid] results in increased expression of TNFRSFA mRNA (PMID 33138996)
- [perfluorooctane sulfonic acid co-treated with perfluorooctanoic acid co-treated with perfluoro-n-nonanoic acid] results in increased expression of TNFSF10 mRNA (PMID 33138996)
- [perfluorooctane sulfonic acid co-treated with perfluorooctanoic acid co-treated with perfluoro-n-nonanoic acid] results in increased expression of TNS2B mRNA (PMID 33138996)
- [perfluorooctane sulfonic acid co-treated with perfluorooctanoic acid co-treated with perfluoro-n-nonanoic acid] results in increased expression of TNS3 mRNA (PMID 33138996)
- [Hydrocarbons, Chlorinated co-treated with pentabromodiphenyl ether co-treated with perfluorooctane sulfonic acid] results in decreased expression of TRAPPC10 mRNA (PMID 37528559)
- [Hydrocarbons, Chlorinated co-treated with pentabromodiphenyl ether co-treated with perfluorooctane sulfonic acid] results in decreased expression of TRNAU1APB mRNA (PMID 37528559)
- [perfluorooctane sulfonic acid co-treated with perfluorooctanoic acid co-treated with perfluoro-n-nonanoic acid] results in increased expression of TSHZ3A mRNA (PMID 33138996)
- [perfluorooctane sulfonic acid co-treated with perfluorooctanoic acid co-treated with perfluoro-n-nonanoic acid] results in increased expression of TSPAN2B mRNA (PMID 33138996)
- [Hydrocarbons, Chlorinated co-treated with pentabromodiphenyl ether co-treated with perfluorooctane sulfonic acid] results in decreased expression of TTC17 mRNA (PMID 37528559)
- [perfluorooctane sulfonic acid co-treated with perfluorooctanoic acid co-treated with perfluoro-n-nonanoic acid] results in increased expression of TTC28 mRNA (PMID 33138996)
- [perfluorooctane sulfonic acid co-treated with perfluorooctanoic acid co-treated with perfluoro-n-nonanoic acid] results in increased expression of TTC36 mRNA (PMID 33138996)
- [perfluorooctane sulfonic acid co-treated with perfluorooctanoic acid co-treated with perfluoro-n-nonanoic acid] results in increased expression of TUFT1A mRNA (PMID 33138996)
- [Hydrocarbons, Chlorinated co-treated with pentabromodiphenyl ether co-treated with perfluorooctane sulfonic acid] results in increased expression of TUSC2B mRNA (PMID 37528559)
- [Hydrocarbons, Chlorinated co-treated with pentabromodiphenyl ether co-treated with perfluorooctane sulfonic acid] results in decreased expression of TXNDC5 mRNA (PMID 37528559)
- [Hydrocarbons, Chlorinated co-treated with pentabromodiphenyl ether co-treated with perfluorooctane sulfonic acid] results in decreased expression of U2SURP mRNA (PMID 37528559)
- [Hydrocarbons, Chlorinated co-treated with pentabromodiphenyl ether co-treated with perfluorooctane sulfonic acid] results in decreased expression of UBAP2A mRNA (PMID 37528559)
- [perfluorooctane sulfonic acid co-treated with perfluorooctanoic acid co-treated with perfluoro-n-nonanoic acid] results in decreased expression of UBE2O mRNA (PMID 33138996)
- [Hydrocarbons, Chlorinated co-treated with pentabromodiphenyl ether co-treated with perfluorooctane sulfonic acid] results in decreased expression of UBE4B mRNA (PMID 37528559)
- [perfluorooctane sulfonic acid co-treated with perfluorooctanoic acid co-treated with perfluoro-n-nonanoic acid] results in increased expression of UBL3A mRNA (PMID 33138996)
- [Hydrocarbons, Chlorinated co-treated with pentabromodiphenyl ether co-treated with perfluorooctane sulfonic acid] results in increased expression of UBL4A mRNA (PMID 37528559)
- [perfluorooctane sulfonic acid co-treated with perfluorooctanoic acid co-treated with perfluoro-n-nonanoic acid] results in decreased expression of UNC5A mRNA (PMID 33138996)
- [perfluorooctane sulfonic acid co-treated with perfluorooctanoic acid co-treated with perfluoro-n-nonanoic acid] results in decreased expression of UNC5D mRNA (PMID 33138996)
- [perfluorooctane sulfonic acid co-treated with perfluorooctanoic acid co-treated with perfluoro-n-nonanoic acid] results in decreased expression of USF3 mRNA (PMID 33138996)
- [perfluorooctane sulfonic acid co-treated with perfluorooctanoic acid co-treated with perfluoro-n-nonanoic acid] results in increased expression of VAT1 mRNA (PMID 33138996)
- [perfluorooctane sulfonic acid co-treated with perfluorooctanoic acid co-treated with perfluoro-n-nonanoic acid] results in increased expression of VAV1 mRNA (PMID 33138996)
- [perfluorooctane sulfonic acid co-treated with perfluorooctanoic acid co-treated with perfluoro-n-nonanoic acid] results in increased expression of VEGFC mRNA (PMID 33138996)
- [perfluorooctane sulfonic acid co-treated with perfluorooctanoic acid co-treated with perfluoro-n-nonanoic acid] results in increased expression of VEGFD mRNA (PMID 33138996)
- [perfluorooctane sulfonic acid co-treated with perfluorooctanoic acid co-treated with perfluoro-n-nonanoic acid] results in increased expression of VGLL4B mRNA (PMID 33138996)
- [Hydrocarbons, Chlorinated co-treated with pentabromodiphenyl ether co-treated with perfluorooctane sulfonic acid] results in decreased expression of VPS16 mRNA (PMID 37528559)
- [perfluorooctane sulfonic acid co-treated with perfluorooctanoic acid co-treated with perfluoro-n-nonanoic acid] results in increased expression of WASA mRNA (PMID 33138996)
- [perfluorooctane sulfonic acid co-treated with perfluorooctanoic acid co-treated with perfluoro-n-nonanoic acid] results in increased expression of WDR17 mRNA (PMID 33138996)
- [Hydrocarbons, Chlorinated co-treated with pentabromodiphenyl ether co-treated with perfluorooctane sulfonic acid] results in decreased expression of WDR18 mRNA (PMID 37528559)
- [Hydrocarbons, Chlorinated co-treated with pentabromodiphenyl ether co-treated with perfluorooctane sulfonic acid] results in increased expression of WLS mRNA (PMID 37528559)
- [perfluorooctane sulfonic acid co-treated with perfluorooctanoic acid co-treated with perfluoro-n-nonanoic acid] results in increased expression of WNT7AA mRNA (PMID 33138996)
- [Hydrocarbons, Chlorinated co-treated with pentabromodiphenyl ether co-treated with perfluorooctane sulfonic acid] results in decreased expression of XPNPEP2 mRNA (PMID 37528559)
- [perfluorooctane sulfonic acid co-treated with perfluorooctanoic acid co-treated with perfluoro-n-nonanoic acid] results in increased expression of XPNPEP2 mRNA (PMID 33138996)
- [Hydrocarbons, Chlorinated co-treated with pentabromodiphenyl ether co-treated with perfluorooctane sulfonic acid] results in decreased expression of XRCC1 mRNA (PMID 37528559)
- [Hydrocarbons, Chlorinated co-treated with pentabromodiphenyl ether co-treated with perfluorooctane sulfonic acid] results in decreased expression of YLPM1 mRNA (PMID 37528559)
- [perfluorooctane sulfonic acid co-treated with perfluorooctanoic acid co-treated with perfluoro-n-nonanoic acid] results in increased expression of YRK mRNA (PMID 33138996)
- [perfluorooctane sulfonic acid co-treated with perfluorooctanoic acid co-treated with perfluoro-n-nonanoic acid] results in increased expression of ZBTB46 mRNA (PMID 33138996)
- [Hydrocarbons, Chlorinated co-treated with pentabromodiphenyl ether co-treated with perfluorooctane sulfonic acid] results in decreased expression of ZC3H14 mRNA (PMID 37528559)
- [perfluorooctane sulfonic acid co-treated with perfluorooctanoic acid co-treated with perfluoro-n-nonanoic acid] results in decreased expression of ZFAT mRNA (PMID 33138996)
- [Hydrocarbons, Chlorinated co-treated with pentabromodiphenyl ether co-treated with perfluorooctane sulfonic acid] results in increased expression of ZFYVE27 mRNA (PMID 37528559)
- [Hydrocarbons, Chlorinated co-treated with pentabromodiphenyl ether co-treated with perfluorooctane sulfonic acid] results in decreased expression of ZNF341 mRNA (PMID 37528559)
- [perfluorooctane sulfonic acid co-treated with perfluorooctanoic acid co-treated with perfluoro-n-nonanoic acid] results in increased expression of ZNF503 mRNA (PMID 33138996)
- [Hydrocarbons, Chlorinated co-treated with pentabromodiphenyl ether co-treated with perfluorooctane sulfonic acid] results in decreased expression of ZNF598 mRNA (PMID 37528559)
- [perfluorooctane sulfonic acid co-treated with perfluorooctanoic acid co-treated with perfluoro-n-nonanoic acid] results in decreased expression of ZNF646 mRNA (PMID 33138996)
- [Hydrocarbons, Chlorinated co-treated with pentabromodiphenyl ether co-treated with perfluorooctane sulfonic acid] results in decreased expression of ZRANB2 mRNA (PMID 37528559)
